SLN (Homo sapiens): relations recorded in PhosphoSitePlus

SLN has its phosphorylation controlled by CAMK2A [PMID 19631655, 23455424, 27378083, 32668157].